Caption: Upstream and downstream AMPK signaling pathways that negatively regulate NF-κB activation and suppress inflammatory responses. AMPK is activated by several hormones, many phytochemicals, certain drugs (for example, metformin) and physical exercise. Obesity and hyperglycemia reduce the expression of AMPK. But Yuk et al. showed that LPS, which strongly activates NF-κB via TLR signaling, induced SHP transcription via a CaMKKβ–AMPK–USP1-dependent signaling pathway and that newly produced SHP inhibited NF-κB in a negative feedback loop. MSP mimicked LPS in that it induced the expression of SHP via an LKB1–AMPK–USP1-dependent pathway, attenuating LPS-induced NF-κB activation. Once AMPK has been activated, it stimulates SIRT1, PGC1α, FoxO and p53, which could attenuate NF-κB activation. Liu et al. showed that AMPK, via the Nrf2/ARE pathway, induced the HO-1/CO system, which reduced cellular stress and inhibited TLR signaling pathways, resulting in the suppression of NF-κB activation. AMPK can ameliorate inflammatory responses via various direct and indirect anti-inflammatory signaling pathways. ↓, activation; ⊥, inhibition. AMPK, AMP-activated kinase; ARE, antioxidant responsive element; CaMKKβ, Ca2+/calmodulin-dependent protein kinase kinase-β HO-1/CO, heme oxygenase-1/carbon monoxide; LPS, lipopolysaccharide; MSP, macrophage-stimulating protein; SHP, small heterodimer partner; TLR, Toll-like receptor.
Paper: SHP gains citizenship of the AMPK kingdom. Hun-Taeg Chung. Cell Mol Immunol. 2011 Nov;8(6):450-452. PMC4012926, F1
Pathway figure: Upstream and downstream AMPK signaling pathways that negatively regulate NFKB activation and suppress inflammatory responses
